Ortholog: pyruvate, water dikinase
KEGG ortholog K01007
Symbol: pps, ppsA
EC: 2.7.9.2

[Reactions catalysed]
ATP + Pyruvate + H2O <=> AMP + Phosphoenolpyruvate + Orthophosphate (R00199)

[Pathways]
Glycolysis / Gluconeogenesis (map00010)
Pyruvate metabolism (map00620)
Methane metabolism (map00680)
Carbon fixation pathways in prokaryotes (map00720)
Metabolic pathways (map01100)
Biosynthesis of secondary metabolites (map01110)
Microbial metabolism in diverse environments (map01120)
Carbon metabolism (map01200)

[Modules]
Reductive citrate cycle (Arnon-Buchanan cycle) (M00173)
Dicarboxylate-hydroxybutyrate cycle (M00374)

[Functional classification]
Enzymes > 2. Transferases > 2.7  Transferring phosphorus-containing groups > 2.7.9  Phosphotransferases with paired acceptors > 2.7.9.2  pyruvate, water dikinase

[Genes in model organisms]
Escherichia coli K-12 MG1655: ppsA
Bacillus subtilis subsp. subtilis 168: yvkC
Pseudomonas aeruginosa PAO1: ppsA
Synechocystis sp. PCC 6803: ppsA

[Cross-references]
COG: COG0574
GO: 0008986

[References]
Niersbach M et al. Cloning and nucleotide sequence of the Escherichia coli K-12 ppsA gene, encoding PEP synthase. Mol Gen Genet 231:332-6 (1992) PMID:1310524
Hutchins AM et al. Phosphoenolpyruvate synthetase from the hyperthermophilic archaeon Pyrococcus furiosus. J Bacteriol 183:709-15 (2001) doi:10.1128/JB.183.2.709-715.2001
